Glycan: (GalNAc)2 (Ser/Thr)1
KEGG glycan G00033

Properties
Mass: 406.4 (Ser/Thr)
Composition: (GalNAc)2 (Ser/Thr)1

Pathways
Mucin type O-glycan biosynthesis (map00512)
Metabolic pathways (map01100)

Cross-references
GlyTouCan: G00043MO
JCGGDB: JCGG-STR025815
